Regulon: argR regulon
Species: Pseudomonas aeruginosa PAO1
Database: Abasy Atlas
Regulator gene: PA0893, transcriptional regulator ArgR

Activated targets (30):
- astA (PA0896), arginine/ornithine succinyltransferase AI subunit: strong evidence
- astB (PA0899), succinylarginine dihydrolase: strong evidence
- astD (PA0898), succinylglutamic semialdehyde dehydrogenase: strong evidence
- astE (PA0901), succinylglutamate desuccinylase: strong evidence
- sstT (PA2042), serine/threonine transporter SstT: strong evidence
- PA3934, hypothetical protein: strong evidence
- dauR (PA3864), transcriptional regulator: strong evidence
- aotP (PA0892), arginine/ornithine transporter AotP: strong evidence
- aotQ (PA0889), arginine/ornithine transporter AotQ: strong evidence
- dauB (PA3862), NAD(P)H-dependent anabolic L-arginine dehydrogenase DauB: strong evidence
- dauA (PA3863), FAD-dependent catabolic D-arginine dehydrogenase DauA: strong evidence
- aotM (PA0890), arginine/ornithine transporter AotM: strong evidence
- aotO (PA0891), hypothetical protein: strong evidence
- PA0328, hypothetical protein: strong evidence
- aotJ (PA0888), arginine/ornithine binding protein AotJ: strong evidence
- PA5152, ABC transporter ATP-binding protein: strong evidence
- PA5153, amino acid ABC transporter substrate-binding protein: strong evidence
- PA0900, hypothetical protein: strong evidence
- PA5154, ABC transporter permease: strong evidence
- PA5155, amino acid ABC transporter permease: strong evidence
- braZ (PA1971), branched-chain amino acid ABC transporter: strong evidence
- oprD (PA0958), porin: strong evidence
- aruG (PA0897), arginine/ornithine succinyltransferase AII subunit: strong evidence
- gdhB (PA3068), NAD-dependent glutamate dehydrogenase: strong evidence
- argR (PA0893), transcriptional regulator ArgR: strong evidence
- arcD (PA5170), arginine/ornithine antiporter: strong evidence
- arcA (PA5171), arginine deiminase: strong evidence
- arcB (PA5172), ornithine carbamoyltransferase: strong evidence
- arcC (PA5173), carbamate kinase: strong evidence
- aruC (PA0895), bifunctional N-succinyldiaminopimelate-aminotransferase/acetylornithine transaminase protein: strong evidence

Repressed targets (14):
- alr (PA4930), biosynthetic alanine racemase: strong evidence
- PA4757, leucine export protein LeuE: strong evidence
- PA4754, hypothetical protein: strong evidence
- argG (PA3525), argininosuccinate synthase: strong evidence
- gdhA (PA4588), glutamate dehydrogenase: strong evidence
- greA (PA4755), transcription elongation factor GreA: strong evidence
- lysP (PA4628), lysine-specific permease: strong evidence
- PA3538, ABC transporter ATP-binding protein: strong evidence
- aruH (PA4976), arginine:pyruvate transaminase, AruH: strong evidence
- gltB (PA5036), glutamate synthase subunit alpha: strong evidence
- carB (PA4756), carbamoyl phosphate synthase large subunit: strong evidence
- carA (PA4758), carbamoyl phosphate synthase small subunit: strong evidence
- gltD (PA5035), glutamate synthase subunit beta: strong evidence
- argF (PA3537), ornithine carbamoyltransferase: strong evidence
